MLPH (melanophilin)
Signalling relations curated in SPIKE. Organism: Homo sapiens.

Interacts with: RAB27A [PMID 17045265]; RAB27B (IP) [PMID 16189514]